# C1b-C2b:*-*:C1b+C1b-C1b+C2b; C1b-C2b:*-*:C1b+C5a-C2b+C5a
KEGG reaction class RC00052 (atom-type changes at the reaction centre, the different atoms and the matched atoms)

Substrate-product pairs:
- Ultra-long-chain mono-unsaturated acyl-[acyl-carrier protein] / Ultra-long-chain mono-unsaturated trans-2-enoyl-[acyl-carrier protein]
- Pimeloyl-CoA / 6-Carboxyhex-2-enoyl-CoA
- Very-long-chain acyl-CoA / Very-long-chain trans-2,3-dehydroacyl-CoA
- Hexanoyl-CoA / trans-Hex-2-enoyl-CoA
- Adipyl-CoA / 5-Carboxy-2-pentenoyl-CoA
- trans-Dec-2-enoyl-[acp] / Decanoyl-[acp]
- OPC8-CoA / trans-2-Enoyl-OPC8-CoA
- Dodecanoyl-[acyl-carrier protein] / trans-Dodec-2-enoyl-[acp]
- trans-Oct-2-enoyl-[acp] / Octanoyl-[acp]
- Pimeloyl-[acyl-carrier protein] methyl ester / Enoylpimeloyl-[acp] methyl ester
- 3-Dehydrosphinganine / 3-Ketosphingosine
- Tetradecanoyl-CoA / trans-Tetradec-2-enoyl-CoA
- Lauroyl-CoA / 2-trans-Dodecenoyl-CoA
- OPC6-CoA / trans-2-Enoyl-OPC6-CoA
- trans-Tetradec-2-enoyl-[acp] / Tetradecanoyl-[acp]
- trans-Hex-2-enoyl-[acp] / Hexanoyl-[acp]
- trans-Hexadec-2-enoyl-[acp] / Hexadecanoyl-[acp]
- (6Z,9Z,12Z,15Z,18Z,21Z)-Tetracosahexaenoyl-CoA / (2E,6Z,9Z,12Z,15Z,18Z,21Z)-Tetracosaheptaenoyl-CoA
- (6Z,9Z,12Z,15Z,18Z)-Tetracosapentaenoyl-CoA / (2E,6Z,9Z,12Z,15Z,18Z)-Tetracosahexaenoyl-CoA
- Enoylglutaryl-[acp] methyl ester / Glutaryl-[acp] methyl ester
- Octadecanoyl-[acyl-carrier protein] / (2E)-Octadecenoyl-[acp]
- Ultra-long-chain di-unsaturated acyl-[acyl-carrier protein] / Ultra-long-chain di-unsaturated trans-2-enoyl-[acyl-carrier protein]
- Very-long-chain acyl-[acyl-carrier protein] / Very-long-chain trans-2-enoyl-[acyl-carrier protein]
- Glutaryl-CoA / Glutaconyl-1-CoA
- (E)-4-(Trimethylammonio)but-2-enoyl-CoA / 4-Trimethylammoniobutanoyl-CoA
- OPC4-CoA / trans-2-Enoyl-OPC4-CoA
- Palmitoyl-CoA / trans-Hexadec-2-enoyl-CoA
- Octanoyl-CoA / trans-Oct-2-enoyl-CoA
- Decanoyl-CoA / trans-Dec-2-enoyl-CoA
- Stearoyl-CoA / (2E)-Octadecenoyl-CoA

Reactions:
- Ultra-long-chain mono-unsaturated acyl-[acyl-carrier protein] + NAD+ <=> Ultra-long-chain mono-unsaturated trans-2-enoyl-[acyl-carrier protein] + NADH + H+ (R13269)
- Pimeloyl-CoA + NAD+ <=> 6-Carboxyhex-2-enoyl-CoA + NADH + H+ (R05311)
- Very-long-chain acyl-CoA + NADP+ <=> Very-long-chain trans-2,3-dehydroacyl-CoA + NADPH + H+ (R10828)
- trans-Hex-2-enoyl-CoA + NADPH + H+ <=> Hexanoyl-CoA + NADP+ (R06985)
- Adipyl-CoA + FAD <=> 5-Carboxy-2-pentenoyl-CoA + FADH2 (R06943)
- Decanoyl-[acp] + NADP+ <=> trans-Dec-2-enoyl-[acp] + NADPH + H+ (R04962)
- OPC8-CoA + FAD <=> trans-2-Enoyl-OPC8-CoA + FADH2 (R07888)
- Dodecanoyl-[acyl-carrier protein] + NADP+ <=> trans-Dodec-2-enoyl-[acp] + NADPH + H+ (R04725)
- Octanoyl-[acp] + NADP+ <=> trans-Oct-2-enoyl-[acp] + NADPH + H+ (R04959)
- Decanoyl-[acp] + NAD+ <=> trans-Dec-2-enoyl-[acp] + NADH + H+ (R04961)
- Enoylpimeloyl-[acp] methyl ester + NADPH + H+ <=> Pimeloyl-[acyl-carrier protein] methyl ester + NADP+ (R10122)
- 3-Dehydrosphinganine + FAD <=> 3-Ketosphingosine + FADH2 (R04092)
- Tetradecanoyl-CoA + NADP+ <=> trans-Tetradec-2-enoyl-CoA + NADPH + H+ (R03989)
- Lauroyl-CoA + NADP+ <=> 2-trans-Dodecenoyl-CoA + NADPH + H+ (R03856)
- OPC6-CoA + FAD <=> trans-2-Enoyl-OPC6-CoA + FADH2 (R07892)
- Tetradecanoyl-[acp] + NADP+ <=> trans-Tetradec-2-enoyl-[acp] + NADPH + H+ (R04967)
- Hexanoyl-[acp] + NADP+ <=> trans-Hex-2-enoyl-[acp] + NADPH + H+ (R04956)
- Hexadecanoyl-[acp] + NAD+ <=> trans-Hexadec-2-enoyl-[acp] + NADH + H+ (R04969)
- (6Z,9Z,12Z,15Z,18Z,21Z)-Tetracosahexaenoyl-CoA + Oxygen <=> (2E,6Z,9Z,12Z,15Z,18Z,21Z)-Tetracosaheptaenoyl-CoA + Hydrogen peroxide (R07934)
- (6Z,9Z,12Z,15Z,18Z)-Tetracosapentaenoyl-CoA + Oxygen <=> (2E,6Z,9Z,12Z,15Z,18Z)-Tetracosahexaenoyl-CoA + Hydrogen peroxide (R07950)
- Enoylglutaryl-[acp] methyl ester + NADPH + H+ <=> Glutaryl-[acp] methyl ester + NADP+ (R10118)
- Dodecanoyl-[acyl-carrier protein] + NAD+ <=> trans-Dodec-2-enoyl-[acp] + NADH + H+ (R04724)
- (2E)-Octadecenoyl-[acp] + NADH + H+ <=> Octadecanoyl-[acyl-carrier protein] + NAD+ (R07765)
- Octanoyl-[acp] + NAD+ <=> trans-Oct-2-enoyl-[acp] + NADH + H+ (R04958)
- Hexanoyl-[acp] + NAD+ <=> trans-Hex-2-enoyl-[acp] + NADH + H+ (R04955)
- Ultra-long-chain di-unsaturated acyl-[acyl-carrier protein] + NAD+ <=> Ultra-long-chain di-unsaturated trans-2-enoyl-[acyl-carrier protein] + NADH + H+ (R13273)
- Very-long-chain acyl-[acyl-carrier protein] + NAD+ <=> Very-long-chain trans-2-enoyl-[acyl-carrier protein] + NADH + H+ (R13265)
- Glutaryl-CoA + Electron-transferring flavoprotein <=> Glutaconyl-1-CoA + Reduced electron-transferring flavoprotein (R10074)
- 4-Trimethylammoniobutanoyl-CoA + Electron-transferring flavoprotein <=> (E)-4-(Trimethylammonio)but-2-enoyl-CoA + Reduced electron-transferring flavoprotein (R11600)
- Tetradecanoyl-[acp] + NAD+ <=> trans-Tetradec-2-enoyl-[acp] + NADH + H+ (R04966)
- OPC4-CoA + FAD <=> trans-2-Enoyl-OPC4-CoA + FADH2 (R07896)
- Palmitoyl-CoA + FAD <=> trans-Hexadec-2-enoyl-CoA + FADH2 (R01279)
- Octanoyl-CoA + NADP+ <=> trans-Oct-2-enoyl-CoA + NADPH + H+ (R03776)
- Hexanoyl-CoA + FAD <=> trans-Hex-2-enoyl-CoA + FADH2 (R04751)
- Decanoyl-CoA + FAD <=> trans-Dec-2-enoyl-CoA + FADH2 (R04754)
- Glutaryl-CoA + Acceptor <=> Glutaconyl-1-CoA + Reduced acceptor (R05579)
- Hexadecanoyl-[acp] + NADP+ <=> trans-Hexadec-2-enoyl-[acp] + NADPH + H+ (R04970)
- (2E)-Octadecenoyl-CoA + NADPH + H+ <=> Stearoyl-CoA + NADP+ (R07761)
- Palmitoyl-CoA + Acceptor <=> trans-Hexadec-2-enoyl-CoA + Reduced acceptor (R01282)
- Tetradecanoyl-CoA + FAD <=> trans-Tetradec-2-enoyl-CoA + FADH2 (R03990)
- Lauroyl-CoA + FAD <=> 2-trans-Dodecenoyl-CoA + FADH2 (R03857)
- Octanoyl-CoA + FAD <=> trans-Oct-2-enoyl-CoA + FADH2 (R03777)
- Palmitoyl-CoA + NADP+ <=> trans-Hexadec-2-enoyl-CoA + NADPH + H+ (R01278)
- Decanoyl-CoA + NADP+ <=> trans-Dec-2-enoyl-CoA + NADPH + H+ (R04753)

Pathways:
- Fatty acid biosynthesis (rn00061)
- Fatty acid elongation (rn00062)
- Fatty acid degradation (rn00071)
- Mycolic acid biosynthesis (rn00074)
- Benzoate degradation (rn00362)
- alpha-Linolenic acid metabolism (rn00592)
- Biotin metabolism (rn00780)
- Caprolactam degradation (rn00930)
- Metabolic pathways (rn01100)
- Biosynthesis of secondary metabolites (rn01110)
- Microbial metabolism in diverse environments (rn01120)
- Fatty acid metabolism (rn01212)
- Biosynthesis of cofactors (rn01240)

Orthologs:
- enoyl-[acyl-carrier protein] reductase I [EC:1.3.1.9 1.3.1.10] (K00208)
- enoyl-[acyl-carrier protein] reductase / trans-2-enoyl-CoA reductase (NAD+) [EC:1.3.1.9 1.3.1.44] (K00209)
- acyl-CoA oxidase [EC:1.3.3.6] (K00232)
- butyryl-CoA dehydrogenase [EC:1.3.8.1] (K00248)
- acyl-CoA dehydrogenase [EC:1.3.8.7] (K00249)
- glutaryl-CoA dehydrogenase [EC:1.3.8.6] (K00252)
- long-chain-acyl-CoA dehydrogenase [EC:1.3.8.8] (K00255)
- fatty acid synthase, animal type [EC:2.3.1.85] (K00665)
- fatty acid synthase subunit beta, fungi type [EC:2.3.1.86] (K00668)
- enoyl-[acyl-carrier protein] reductase II [EC:1.3.1.9] (K02371)
- pimeloyl-CoA dehydrogenase large subunit [EC:1.3.1.62] (K04118)
- acyl-CoA dehydrogenase [EC:1.3.99.-] (K06445)
- acyl-CoA dehydrogenase [EC:1.3.99.-] (K06446)
- mitochondrial enoyl-[acyl-carrier protein] reductase / trans-2-enoyl-CoA reductase [EC:1.3.1.- 1.3.1.38] (K07512)
- short-chain 2-methylacyl-CoA dehydrogenase [EC:1.3.8.5] (K09478)
- very long chain acyl-CoA dehydrogenase [EC:1.3.8.9] (K09479)
- very-long-chain enoyl-CoA reductase [EC:1.3.1.93] (K10258)
- enoyl-[acyl-carrier protein] reductase III [EC:1.3.1.104] (K10780)
- fatty acid synthase, bacteria type [EC:2.3.1.-] (K11533)
- meromycolic acid enoyl-[acyl-carrier protein] reductase [EC:1.3.1.118] (K11611)
- glutaryl-CoA dehydrogenase (non-decarboxylating) [EC:1.3.99.32] (K16173)
- pimeloyl-CoA dehydrogenase small subunit [EC:1.3.1.62] (K28556)
